Curated chemical-gene interactions, Comparative Toxicogenomics Database
Organism: Paracentrotus lividus

The compound affects the expression of mRNA:
- ABCB1, HSP70, SM30A, SM50, YWHAE (PMID 26984781)

Effects on cell and tissue processes:
- the compound results in decreased embryo development, in Embryo, Nonmammalian (PMID 26984781)

Compound: 15-hydroxy-5,8,11,13,17-eicosapentaenoic acid (MeSH C059164)
